Caption: Schematic summarizing the current state of knowledge on the role of pH and increased Fe-uptake efficiency with a focus on IRONMAN (IMA) peptides and coumarins. Plants under Fe-deficiency, when faced with acidic pH, favor the reduction-based FRO2-IRT1-mediated Fe-uptake strategy (Blue square). show IMA1/IMA2ox mediates synthesis and secretion of the coumarin sideretin via increased expression of CYTOCHROME P450 FAMILY 82 SUBFAMILY C POLYPEPTIDE4 (CYP82C4), required for conversion of fraxetin to sideretin. Under alkaline conditions, the FRO2-IRT1 system is inactive, and the IMA1/IMA2 driven increased synthesis and secretion of coumarin fraxetin is favored via induction of MYB72 mediated phenylpropionate pathway and repression of CYP82C2. The secretion of coumarins is known to be facilitated by the coumarin exporter PLEIOTROPIC DRUG RESISTANCE9 (PDR9). Modified from Figure 7 of .
Paper: Chalky pH and Fe deficiency? IRONMAN to the rescue. Priya Ramakrishna. Plant Physiol. 2021 Nov;187(3):1281-1283. PMC8566289, F1
Pathway figure: Chalky pH and Fe deficiency? IRONMAN to the rescue
